Kinetic measurements of one enzymatic reaction
Mus musculus: meprin A (EC 3.4.24.18).
  forward direction; rate law Michaelis-Menten; pH 8.7; kcat 1.1 s^-1, kcat/Km(2ABz-Arg-Gly-Pro-Phe-Ser-Pro-Npa-Arg) 4810 M^-1 s^-1, concentration(unknown compound) 1.6e-08 M, Km(2ABz-Arg-Gly-Pro-Phe-Ser-Pro-Npa-Arg) 0.00022 M
Also curated for: Mus musculus EC 3.4.24.18 meprin A (PMID 1883833).

Reaction: H2O + 2ABz-Arg-Gly-Pro-Phe-Ser-Pro-Npa-Arg <-> Ser-Pro-Npa-Arg + 2ABz-Arg-Gly-Pro-Phe (SABIO-RK)
MetaNetX Reaction: MNXR172358